microRNA: hsa-miR-1324
Species: Mus musculus
Database: miRTarBase
Content: experimentally tested microRNA to target interactions; genes are those of the organism named

Weak evidence from HITS-CLIP聽, PMID 24038734 (2):
- Vmp1 (vacuole membrane protein 1)
- Mrrf (mitochondrial ribosome recycling factor)
